MLYCD: pathway-derived functional interactions
Reactome functional interaction network. Organism: Homo sapiens.

- MLYCD is functionally linked, without direction, to [same complex, shared input] PEX10, PEX12, PEX13, PEX14, PEX2, PEX5.